Impacts of Immunometabolism on Male Reproduction
Impacts of Immunometabolism on Male Reproduction. Lijun Ye, et al. Front Immunol. 2021;12:658432. PMC8334851, F2

A schematic diagram of the hypothetical metabolic homeostasis of immune cells in testes under physiological or inflammatory condition. In normal testes, immunologically tolerant cell phenotypes, comprising with macrophages (Mφ), immature DCs, Tregs, and regulatory NK cells, principally rely on OXPHOS and fatty acid oxidation pathway to fuel immunosuppressive functions and synthesis of anti-inflammatory cytokines (e.g., IL-10 and TGF-β). However, when testes suffer from pathogens or germ cell antigens attack, the number of macrophages and mast cells are markedly increased, and the location of these cells partially shift from the interstitium to the tubular compartment of infertile men testes. Furthermore, inflammatory phenotype cells such as infiltrating macrophages, mature DCs, effector T helper cells, and mast cells markedly show a metabolic shift towards the anaerobic glycolytic pathway to meet the rapid energy requirements and increased demands for synthesis of proinflammatory cytokine, like IL-6, NO and TNF-α. Then this cause ‘cytokine storm’ to disrupt the delicate equilibrium between immune privilege and tolerance, which trigger testes inflammation and impair normal spermatogenesis, followed by male infertility. Meanwhile, Sertoli cells also contribute to the immune-privileged status of mammalian testes, especially, maintain immature DCs, and inhibit effector T cells and NK cells via paracrine cytokines IDO and PDL-1. Similarly, Leydig cells play an immunoregulatory effect on maintenance of regulatory macrophage phenotype and inhibition of T cells immune responses through secreting lipid metabolites, such as testosterone, PGE2 and PGI2. Treg, regulatory T cells; DC, dendritic cell; Th, T helper cell; FAO, fatty acids oxidation; OXPHOS, oxidative phosphorylation; TCA, tricarboxylic acid; PPP, pentose phosphate pathway; T, testosterone; PGE2 and PGI2, prostaglandins E2 and I2; IDO, indoleamine 2,3-dioxygenase; PDL-1, programmed death ligand-1; NO, nitric oxide; BV; blood vessel. +++, most abundant; ++, relatively abundant; +, present ().

Possible Homo sapiens genes, matched automatically to the figure's text: FOXP3, CD4, TNF, CD40, CD80, CD86
Possible Mus musculus genes, matched automatically to the figure's text: Mp, Foxp3, Cd4, Tnf, Cd40, Cd80, Cd86
